ANAC012 regulon
Arabidopsis thaliana, ATRM (Arabidopsis Transcriptional Regulatory Map)

Regulator gene: AT1G32770, NAC domain containing protein 12

Activated targets (14):
- MYB58 (AT1G16490), myb domain protein 58: PMID 19122102
- MYB52 (AT1G17950), myb domain protein 52: PMID 18952777
- ANAC010 (AT1G28470), NAC domain containing protein 10: PMID 18952777
- KNAT7 (AT1G62990), homeobox knotted-like protein: PMID 18952777, 17890373
- MYB20 (AT1G66230), myb domain protein 20: PMID 18952777
- MYB54 (AT1G73410), myb domain protein 54: PMID 18952777
- MYB63 (AT1G79180), myb domain protein 63: PMID 19122102
- MYB42 (AT4G12350), myb domain protein 42: PMID 18952777
- MYB85 (AT4G22680), myb domain protein 85: PMID 18952777, 17890373
- ANAC073 (AT4G28500), NAC domain containing protein 73: PMID 18952777
- MYB69 (AT4G33450), myb domain protein 69: PMID 18952777
- MYB46 (AT5G12870), myb domain protein 46: PMID 18952777, 17890373
- MYB43 (AT5G16600), myb domain protein 43: PMID 18952777
- AT5G56110, myb domain protein 103: PMID 18952777
